A lipid-related gene of Arabidopsis thaliana (LIPID MAPS Proteome Database).

Function: Transcription activator of genes involved in the regulation of meristematic competence, such as CUC2. Positively regulates axillary meristems (AMs) formation and development, especially at early phases of vegetative growth, probably by specifying a stem cell niche for AM formation. Modulates the negative regulation mediated by gibberellic acid on the timing of developmental phase transitions. {ECO:0000269 PubMed:16461581, ECO:0000269 PubMed:16473968}.
Induction: By a shift from short days to long days, in the axils of primordia on the elongating stem. {ECO:0000269 PubMed:16461581}.
Similarity: Contains 2 HTH myb-type DNA-binding domains. {ECO:0000255 PROSITE-ProRule:PRU00625}.
Subcellular Location: Nucleus {ECO:0000255 PROSITE- ProRule:PRU00625}.
Tissue Specificity: Mostly expressed in roots. Also present in shoot tips and flower buds. {ECO:0000269 PubMed:16461581}.
GO function: DNA binding (IEA); chromatin binding (IEA); sequence-specific DNA binding transcription factor activity (ISS)
GO process: multicellular organismal development (IEA); transcription, DNA-templated (IEA)
GO component: nucleus (IEA)
Domains: Homeodomain-like; Myb domain; SANT/Myb domain

This is MYB37, transcription factor RAX1 (Arabidopsis thaliana).